EC 1.7.2.4: nitrous-oxide reductase (BRENDA) (part 3 of 3)
Reaction: nitrogen + H2O + 2 ferricytochrome c = Nitrous oxide + 2 ferrocytochrome c + 2 H+

Protein in Pseudomonas denitrificans (nom. rej.): ATCC 13867 [Snyder 1984]; studied in [Henry 2006]
Natural substrates and products in Pseudomonas denitrificans (nom. rej.): nitrous oxide + reduced acceptor -> nitrogen + H2O + acceptor [Snyder 1984]
Substrates and products in Pseudomonas denitrificans (nom. rej.): nitrous oxide + reduced acceptor -> nitrogen + H2O + acceptor (photochemically-reduced benzyl viologen as electron donor) [Snyder 1984]; N2O + reduced acceptor -> N2 + H2O + acceptor [Henry 2006]
Metals and ions in Pseudomonas denitrificans (nom. rej.): Cu [Snyder 1984]
Inhibitors (-) in Pseudomonas denitrificans (nom. rej.): O2 (inactivation with O2 is largely reversible by exposure to benzyl viologen cation radical at room temperature for several hours) [Snyder 1984]
Molecular weight in Pseudomonas denitrificans (nom. rej.): 87000 Da (gel filtration) [Snyder 1984]
Names used in Pseudomonas denitrificans (nom. rej.): N2O reductase [Henry 2006]; NosZ [Henry 2006]

Protein in uncultured bacterium: from a composting pile composed of agricultural waste [Zhang 2015]; studied in [Bagherzadeh 2018]
Natural substrates and products in uncultured bacterium: nitrous oxide + 2 ferrocytochrome c + 2 H+ -> nitrogen + H2O + 2 ferricytochrome c [Bagherzadeh 2018]
Metals and ions in uncultured bacterium: Cu2+ (the active site for catalytic N2O reduction in the enzyme is a tetranuclear copper cluster) [Bagherzadeh 2018]
Function in uncultured bacterium: metabolism (the enzyme is on of the key enzymes involved in denitrification) [Zhang 2015]
Expression in uncultured bacterium: expression analysis of key enzymes involved in denitrification during agricultural waste composting process, encoded by genes nirS, nirK, and NoaZ, overview [Zhang 2015]
Cloning in uncultured bacterium: gene nosZ, enzyme expression analysis during agricultural waste composting process, overview [Zhang 2015]
Names used in uncultured bacterium: nitrous oxide reductase [Zhang 2015, Bagherzadeh 2018]; NosZ [Zhang 2015]; N2OR [Bagherzadeh 2018]

Protein in Thiobacillus denitrificans: DSM 807 [Hole 1996]
Natural substrates and products in Thiobacillus denitrificans: nitrous oxide + reduced acceptor -> nitrogen + H2O + acceptor [Hole 1996]
Metals and ions in Thiobacillus denitrificans: Cu [Hole 1996]
Inhibitors (-) in Thiobacillus denitrificans: Acetylene (at 10 mM 80% inhibition) [Hole 1996]
Specific activity in Thiobacillus denitrificans: 0.05 µmol/min/mg [Hole 1996]
Localisation in Thiobacillus denitrificans: membrane [Hole 1996]
Subunits in Thiobacillus denitrificans: homodimer (2 * 73000, SDS-PAGE) [Hole 1996]
Molecular weight in Thiobacillus denitrificans: 73000 Da (2 * 73000, SDS-PAGE) [Hole 1996]; 160000 Da (gel filtration) [Hole 1996]

Protein in Pseudomonas sp.: studied in [Aida 1986, Horn 2006, Gorelsky 2006]
Natural substrates and products in Pseudomonas sp.: nitrous oxide + reduced acceptor -> nitrogen + H2O + acceptor [Aida 1986]
Substrates and products in Pseudomonas sp.: N2O + reduced acceptor -> N2 + H2O + acceptor [Horn 2006, Gorelsky 2006]
Metals and ions in Pseudomonas sp.: Cu [Aida 1986]; Cu (The two copper atoms (CuI and CuIV) at the ligand-binding site of the cluster play a crucial role in the enzymatic function, as these atoms are directly involved in bridged N2O binding.) [Gorelsky 2006]
Names used in Pseudomonas sp.: NosZ [Horn 2006]; N2OR [Gorelsky 2006]; nitrous oxide reductase [Gorelsky 2006]

Protein in alpha proteobacterium 4N: nosZ (H9A6G9) [Wyman 2013]
Natural substrates and products in alpha proteobacterium 4N: nitrous oxide + 2 reduced cytochrome c -> nitrogen + H2O + 2 cytochrome c [Wyman 2013]
Cofactors in alpha proteobacterium 4N: cytochrome c [Wyman 2013]
Function in alpha proteobacterium 4N: evolution (spatial distribution of Labrenzia-like denitrifying bacteria in the Arabian Sea, and depth distribution of Labrenzia-like denitrifying bacteria transcribing nosZ outside the Arabian Sea oxygen minimum zone (OMZ)) [Wyman 2013]; physiological function (enzyme NosZ, which catalyzes N2O reduction to N2, is the key enzyme for mitigating N2O emissions) [Wyman 2013]
Cloning in alpha proteobacterium 4N: gene nosZ, DNA and amino acid sequence determination and analysis, phylogenetic analysis, quantitative reverse transcriptase PCR expression analysis [Wyman 2013]
Names used in alpha proteobacterium 4N: nitrous oxide reductase [Wyman 2013]; NosZ [Wyman 2013]

Protein in Trichodesmium erythraeum: collected from Arabian Sea Trichodesmium colonies [Wyman 2013]
Natural substrates and products in Trichodesmium erythraeum: nitrous oxide + 2 reduced cytochrome c -> nitrogen + H2O + 2 cytochrome c [Wyman 2013]
Cofactors in Trichodesmium erythraeum: cytochrome c [Wyman 2013]
Function in Trichodesmium erythraeum: evolution (spatial distribution of Labrenzia-like denitrifying bacteria in the Arabian Sea, and depth distribution of Labrenzia-like denitrifying bacteria transcribing nosZ outside the Arabian Sea oxygen minimum zone (OMZ)) [Wyman 2013]; physiological function (enzyme NosZ, which catalyzes N2O reduction to N2, is the key enzyme for mitigating N2O emissions) [Wyman 2013]
Cloning in Trichodesmium erythraeum: gene nosZ, DNA and amino acid sequence determination and analysis, phylogenetic analysis, quantitative reverse transcriptase PCR expression analysis [Wyman 2013]
Names used in Trichodesmium erythraeum: nitrous oxide reductase [Wyman 2013]; NosZ [Wyman 2013]

Protein in uncultured Alphaproteobacteria bacterium: nosZ (M1QGM4) [Wyman 2013]
Natural substrates and products in uncultured Alphaproteobacteria bacterium: nitrous oxide + 2 reduced cytochrome c -> nitrogen + H2O + 2 cytochrome c [Wyman 2013]
Cofactors in uncultured Alphaproteobacteria bacterium: cytochrome c [Wyman 2013]
Function in uncultured Alphaproteobacteria bacterium: evolution (spatial distribution of Labrenzia-like denitrifying bacteria in the Arabian Sea, and depth distribution of Labrenzia-like denitrifying bacteria transcribing nosZ outside the Arabian Sea oxygen minimum zone (OMZ)) [Wyman 2013]; physiological function (enzyme NosZ, which catalyzes N2O reduction to N2, is the key enzyme for mitigating N2O emissions) [Wyman 2013]
Cloning in uncultured Alphaproteobacteria bacterium: gene nosZ, DNA and amino acid sequence determination and analysis, phylogenetic analysis, quantitative reverse transcriptase PCR expression analysis [Wyman 2013]
Names used in uncultured Alphaproteobacteria bacterium: nitrous oxide reductase [Wyman 2013]; NosZ [Wyman 2013]

Protein in Pseudomonas fluorescens: studied in [Matsubara 1982]; nosZ (Q9F0W4) (precursor) [Henry 2006]
Natural substrates and products in Pseudomonas fluorescens: nitrous oxide + reduced acceptor -> nitrogen + H2O + acceptor [Matsubara 1982]
Substrates and products in Pseudomonas fluorescens: N2O + reduced acceptor -> N2 + H2O + acceptor [Henry 2006]
Molecular weight in Pseudomonas fluorescens: 120000 Da [Matsubara 1982]
Names used in Pseudomonas fluorescens: N2O reductase [Henry 2006]; NosZ [Henry 2006]

Protein in Rhodobacter capsulatus: strains N22, Kb1 [McEwan 1985]
Natural substrates and products in Rhodobacter capsulatus: nitrous oxide + reduced acceptor -> nitrogen + H2O + acceptor [McEwan 1985]
Metals and ions in Rhodobacter capsulatus: Cu [McEwan 1985]
Inhibitors (-) in Rhodobacter capsulatus: N,N,N',N'-tetramethyl-p-phenylenediamine (76% inhibition at 0.1 mM) [McEwan 1985]; rotenone (88% inhibition at 0.025 mM) [McEwan 1985]
Localisation in Rhodobacter capsulatus: periplasm [McEwan 1985]

Protein in Gemmatimonas aurantiaca: studied in [Park 2017]
Natural substrates and products in Gemmatimonas aurantiaca: nitrous oxide + 2 ferrocytochrome c + 2 H+ -> nitrogen + H2O + 2 ferricytochrome c [Park 2017]
Cofactors in Gemmatimonas aurantiaca: cytochrome c [Park 2017]
Function in Gemmatimonas aurantiaca: physiological function (Gemmatimonas aurantiaca strain T-27 requires N2O reductase expressed in the presence of O2 to utilize N2O as a surrogate electron acceptor in the anoxia that follows) [Park 2017]
Names used in Gemmatimonas aurantiaca: N2O reductase [Park 2017]; NosZ [Park 2017]

Protein in Marinobacter nauticus 617: studied in [Prudencio 2000, Brown 2000]; Q19Q69 [Johnston 2017]
Natural substrates and products in Marinobacter nauticus 617: nitrous oxide + reduced acceptor -> nitrogen + H2O + acceptor [Prudencio 2000, Brown 2000]; nitrous oxide + 2 reduced cytochrome c -> nitrogen + H2O + 2 cytochrome c [Johnston 2017]
Substrates and products in Marinobacter nauticus 617: nitrous oxide + 2 reduced methyl viologen -> nitrogen + H2O + 2 methyl viologen [Johnston 2017]

Protein in Solitalea canadensis: ATCC 29591 [Jones 1990]
Natural substrates and products in Solitalea canadensis: nitrous oxide + reduced acceptor -> nitrogen + H2O + acceptor [Jones 1990]
Inhibitors (-) in Solitalea canadensis: Acetylene (at 4 kPa; together with sulfide no inhibition) [Jones 1990]; Na2S (temporarily inhibition; together with sulfide no inhibition) [Jones 1990]

Protein in Alcaligenes faecalis: strain ATCC 8750 [Henry 2006]
Substrates and products in Alcaligenes faecalis: N2O + reduced acceptor -> N2 + H2O + acceptor [Henry 2006]
Names used in Alcaligenes faecalis: N2O reductase [Henry 2006]; NosZ [Henry 2006]

Protein in Ensifer adhaerens / Sinorhizobium meliloti: studied in [Henry 2006]
Substrates and products in Ensifer adhaerens / Sinorhizobium meliloti: N2O + reduced acceptor -> N2 + H2O + acceptor [Henry 2006]
Names used in Ensifer adhaerens / Sinorhizobium meliloti: N2O reductase [Henry 2006]; NosZ [Henry 2006]

Protein in Paracoccus pantotrophus LMD 82.5: LMD 82.5 [Berks 1993]
Natural substrates and products in Paracoccus pantotrophus LMD 82.5: nitrous oxide + reduced acceptor -> nitrogen + H2O + acceptor [Berks 1993]
Substrates and products in Paracoccus pantotrophus LMD 82.5: nitrous oxide + reduced acceptor -> nitrogen + H2O + acceptor (dithionite-reduced methyl viologen as electron donor) [Berks 1993]

Protein in Rhizobium sp.: studied in [Coyne 1987]
Natural substrates and products in Rhizobium sp.: nitrous oxide + reduced acceptor -> nitrogen + H2O + acceptor [Coyne 1987]
Inhibitors (-) in Rhizobium sp.: Acetylene (at 10% complete inhibition) [Coyne 1987]

Protein in Rhodopseudomonas palustris: studied in [McEwan 1985]
Natural substrates and products in Rhodopseudomonas palustris: nitrous oxide + reduced acceptor -> nitrogen + H2O + acceptor [McEwan 1985]
Metals and ions in Rhodopseudomonas palustris: Cu [McEwan 1985]

Protein in Rhodospirillum rubrum: stain S1 [McEwan 1985]
Natural substrates and products in Rhodospirillum rubrum: nitrous oxide + reduced acceptor -> nitrogen + H2O + acceptor [McEwan 1985]
Metals and ions in Rhodospirillum rubrum: Cu [McEwan 1985]

Protein in Hyphomicrobium denitrificans A3151: A3151 [Yamaguchi 2003]
Natural substrates and products in Hyphomicrobium denitrificans A3151: N2O + reduced acceptor -> N2 + H2O + acceptor [Yamaguchi 2003]
Substrates and products in Hyphomicrobium denitrificans A3151: N2O + reduced benzyl viologen -> N2 + H2O + benzyl viologen [Yamaguchi 2003]

Protein in Dechloromonas denitrificans: strain DSM 15892T [Horn 2006]
Substrates and products in Dechloromonas denitrificans: N2O + reduced acceptor -> N2 + H2O + acceptor [Horn 2006]
Names used in Dechloromonas denitrificans: NosZ [Horn 2006]

Protein in Flavobacterium denitrificans: strain DSM 15936T [Horn 2006]
Substrates and products in Flavobacterium denitrificans: N2O + reduced acceptor -> N2 + H2O + acceptor [Horn 2006]
Names used in Flavobacterium denitrificans: NosZ [Horn 2006]

Protein in Shewanella denitrificans OS217: nosZ (Q12M27) [Schneider 2016]
Natural substrates and products in Shewanella denitrificans OS217: nitrous oxide + 2 reduced cytochrome c -> nitrogen + H2O + 2 cytochrome c [Schneider 2016]
Substrates and products in Shewanella denitrificans OS217: nitrous oxide + 2 reduced cytochrome c -> nitrogen + H2O + 2 cytochrome c (the copper enzyme nitrous oxide reductase catalyzes the two-electron reduction of nitrous oxide (N2O) to dinitrogen) [Schneider 2016]

Protein in Rhizobium sp. 8A55: studied in [Coyne 1987]
Natural substrates and products in Rhizobium sp. 8A55: nitrous oxide + reduced acceptor -> nitrogen + H2O + acceptor [Coyne 1987]

Protein in Rhodopseudomonas palustris PW5: studied in [McEwan 1985]
Natural substrates and products in Rhodopseudomonas palustris PW5: nitrous oxide + reduced acceptor -> nitrogen + H2O + acceptor [McEwan 1985]

Protein in Rhodospirillum rubrum S1: stain S1 [McEwan 1985]
Natural substrates and products in Rhodospirillum rubrum S1: nitrous oxide + reduced acceptor -> nitrogen + H2O + acceptor [McEwan 1985]

Protein in Pseudomonas sp. G59: studied in [Aida 1986]
Natural substrates and products in Pseudomonas sp. G59: nitrous oxide + reduced acceptor -> nitrogen + H2O + acceptor [Aida 1986]

Protein in Pseudomonas aeruginosa P2: studied in [SooHoo 1991]
Substrates and products in Pseudomonas aeruginosa P2: N2O + H2O + benzyl viologen cation radical -> N2 + reduced benzyl viologen [SooHoo 1991]

Protein in Pseudomonas sp. ED3: studied in [Horn 2006]
Substrates and products in Pseudomonas sp. ED3: N2O + reduced acceptor -> N2 + H2O + acceptor [Horn 2006]

Protein in Bradyrhizobium japonicum USDA 110: strain USDA110 [Sameshima-Saito 2006]
Substrates and products in Bradyrhizobium japonicum USDA 110: N2O + reduced acceptor -> N2 + H2O + acceptor [Sameshima-Saito 2006]

Protein in Ensifer adhaerens SN611 / Pseudomonas denitrificans (nom. rej.) CCUG 2519 / Sinorhizobium meliloti 50: studied in [Henry 2006]
Substrates and products in Ensifer adhaerens SN611 / Pseudomonas denitrificans (nom. rej.) CCUG 2519 / Sinorhizobium meliloti 50: N2O + reduced acceptor -> N2 + H2O + acceptor [Henry 2006]

Protein in Pseudomonas fluorescens C7R12: nosZ (Q9F0W4) (precursor) [Henry 2006]
Substrates and products in Pseudomonas fluorescens C7R12: N2O + reduced acceptor -> N2 + H2O + acceptor [Henry 2006]

Protein in Achromobacter cycloclastes 1013: nosZ (P94127) [Paraskevopoulos 2006]
Substrates and products in Achromobacter cycloclastes 1013: N2O + reduced acceptor -> N2 + H2O + acceptor [Paraskevopoulos 2006]

Protein in Achromobacter cycloclastes IAM1013: nosZ (P94127) [Fujita 2007b]
Natural substrates and products in Achromobacter cycloclastes IAM1013: nitrous oxide + reduced methyl viologen -> nitrogen + H2O + methyl viologen [Fujita 2007b]

Protein in Pseudomonas stutzeri ATCC 14405: nosZ (P19573) [Wan 2012]
Substrates and products in Pseudomonas stutzeri ATCC 14405: N2O + reduced methyl viologen -> N2 + oxidized methyl viologen [Wan 2012]

Protein in Trichodesmium erythraeum IMS01: collected from Arabian Sea Trichodesmium colonies [Wyman 2013]
Natural substrates and products in Trichodesmium erythraeum IMS01: nitrous oxide + 2 reduced cytochrome c -> nitrogen + H2O + 2 cytochrome c [Wyman 2013]

Protein in Gemmatimonas aurantiaca T-27: studied in [Park 2017]
Natural substrates and products in Gemmatimonas aurantiaca T-27: nitrous oxide + 2 ferrocytochrome c + 2 H+ -> nitrogen + H2O + 2 ferricytochrome c [Park 2017]

Protein in Paracoccus denitrificans Pd1222: nosZ (Q51705) [Pauleta 2020]
Natural substrates and products in Paracoccus denitrificans Pd1222: nitrous oxide + 2 ferrocytochrome c + 2 H+ -> nitrogen + H2O + 2 ferricytochrome c [Pauleta 2020]

Protein in Wolinella succinogenes DSM 1740: studied in [Pauleta 2020]
Natural substrates and products in Wolinella succinogenes DSM 1740: nitrous oxide + 2 ferrocytochrome c + 2 H+ -> nitrogen + H2O + 2 ferricytochrome c [Pauleta 2020]

References:
[Prudencio 2000] Prudencio, M.; Pereira, A.S.; Tavares, P.; Besson, S.; Cabrito, I.; Brown, K.; Samyn, B.; Devreese, B.; Van Beeumen, J.; Rusnak, F.; Fauque, G.; Moura, J.J.G.; Tegoni, M.; Cambillau, C.; Moura, I. Purification, Characterization, and Preliminary Crystallographic Study of Copper-Containing Nitrous Oxide Reductase from Pseudomonas nautica 617 (2000), Biochemistry, 39, 3899-3907.
[Brown 2000] Brown, K.; Tegoni, M.; Prudencio, M.; Pereira, A.S.; Besson, S.; Moura, J.J.; Moura, I.; Cambillau, C. A novel type of catalytic copper cluster in nitrous oxide reductase (2000), Nat. Struct. Biol., 7, 191-195.
[Hole 1996] Hole, U.H.; Vollack, K.U.; Zumft, W.G.; Eisenmann, E.; Siddiqui, R.A.; Friedrich, B.; Kroneck, P.M.H. Characterization of the membranous denitrification enzymes nitrite reductase (cytochrome cd1) and copper-containing nitrous oxide reductase from Thiobacillus denitrificans (1996), Arch. Microbiol., 165, 55-61.
[Berks 1993] Berks, B.C.; Baratta, D.; Richardson, D.J.; Ferguson, S.J. Purification and characterization of a nitrous oxide reductase from Thiosphaera pantotropha. Implications for the mechanism of aerobic nitrous oxide reduction (1993), Eur. J. Biochem., 212, 467-476.
[Jones 1990] Jones, A.M.; Knowles, R. Denitrification in Flexibacter canadensis (1990), Can. J. Microbiol., 36, 430-434.
[Coyne 1987] Coyne, M.S.; Focht, D.D. Nitrous oxide reduction in nodules: denitrification or N2 fixation ? (1987), Appl. Environ. Microbiol., 53, 1168-1170.
[McEwan 1985] McEwan, A.G.; Greenfield, A.J.; Wetzstein, H.G.; Jackson, J.B.; Ferguson, S.J. Nitrous oxide reduction by members of the family Rhodospirillaceae and the nitrous oxide reductase of Rhodopseudomonas capsulata (1985), J. Bacteriol., 164, 823-830.
[Snyder 1984] Snyder, S.W.; Hollocher, T.C. Nitrous oxide reductase and the 120,000 MW copper protein of N2-producing denitrifying bacteria are different entities (1984), Biochem. Biophys. Res. Commun., 119, 588-592.
[Aida 1986] Aida, T.; Hata, S.; Kusunoki, H. Temporary low oxygen conditions for the formation of nitrate reductase and nitrous oxide reductase by denitrifying Pseudomonas sp. G59 (1986), Can. J. Microbiol., 32, 543-547.
[Matsubara 1982] Matsubara, T.; Zumft, W.G. Identification of a copper protein as part of the nitrous oxide-reducing system in nitrite-respiring (denitrifying) Pseudomonads (1982), Arch. Microbiol., 132, 322-328.
[Yamaguchi 2003] Yamaguchi, K.; Kawamura, A.; Ogawa, H.; Suzuki, S. Characterization of nitrous oxide reductase from a methylotrophic denitrifying bacterium, Hyphomicrobium denitrificans A3151 (2003), J. Biochem., 134, 853-858.
[SooHoo 1991] SooHoo, C.K.; Hollocher, T.C. Purification and characterization of nitrous oxide reductase from Pseudomonas aeruginosa strain P2 (1991), J. Biol. Chem., 266, 2203-2209.
[Horn 2006] Horn, M.A.; Drake, H.L.; Schramm, A. Nitrous oxide reductase genes (nosZ) of denitrifying microbial populations in soil and the earthworm gut are phylogenetically similar (2006), Appl. Environ. Microbiol., 72, 1019-1026.
[Sameshima-Saito 2006] Sameshima-Saito, R.; Chiba, K.; Hirayama, J.; Itakura, M.; Mitsui, H.; Eda, S.; Minamisawa, K. Symbiotic Bradyrhizobium japonicum reduces N2O surrounding the soybean root system via nitrous oxide reductase (2006), Appl. Environ. Microbiol., 72, 2526-2532.
[Henry 2006] Henry, S.; Bru, D.; Stres, B.; Hallet, S.; Philippot, L. Quantitative detection of the nosZ gene, encoding nitrous oxide reductase, and comparison of the abundances of 16S rRNA, narG, nirK, and nosZ genes in soils (2006), Appl. Environ. Microbiol., 72, 5181-5189.
[Gorelsky 2006] Gorelsky, S.I.; Ghosh, S.; Solomon, E.I. Mechanism of N2O reduction by the mu4-S tetranuclear CuZ cluster of nitrous oxide reductase (2006), J. Am. Chem. Soc., 128, 278-290.
[Paraskevopoulos 2006] Paraskevopoulos, K.; Antonyuk, S.V.; Sawers, R.G.; Eady, R.R.; Hasnain, S.S. Insight into catalysis of nitrous oxide reductase from high-resolution structures of resting and inhibitor-bound enzyme from Achromobacter cycloclastes (2006), J. Mol. Biol., 362, 55-65.
[Fujita 2007b] Fujita, K.; Chan, J.M.; Bollinger, J.A.; Alvarez, M.L.; Dooley, D.M. Anaerobic purification, characterization and preliminary mechanistic study of recombinant nitrous oxide reductase from Achromobacter cycloclastes (2007), J. Inorg. Biochem., 101, 1836-1844.
[Wan 2012] Wan, S.; Mottiar, Y.; Johnson, A.M.; Goto, K.; Altosaar, I. Expression of the nos operon proteins from Pseudomonas stutzeri in transgenic plants to assemble nitrous oxide reductase (2012), Transgenic Res., 21, 593-603.
[Wyman 2013] Wyman, M.; Hodgson, S.; Bird, C. Denitrifying alphaproteobacteria from the Arabian Sea that express nosZ, the gene encoding nitrous oxide reductase, in oxic and suboxic waters (2013), Appl. Environ. Microbiol., 79, 2670-2681 .
[Zhang 2015] Zhang, L.; Zeng, G.; Zhang, J.; Chen, Y.; Yu, M.; Lu, L.; Li, H.; Zhu, Y.; Yuan, Y.; Huang, A.; He, L. Response of denitrifying genes coding for nitrite (nirK or nirS) and nitrous oxide (nosZ) reductases to different physico-chemical parameters during agricultural waste composting (2015), Appl. Microbiol. Biotechnol., 99, 4059-4070 .
[Schneider 2016] Schneider, L.K.; Einsle, O. Role of calcium in secondary structure stabilization during maturation of nitrous oxide reductase (2016), Biochemistry, 55, 1433-1440 .
[Johnston 2017] Johnston, E.M.; Carreira, C.; DellAcqua, S.; Dey, S.G.; Pauleta, S.R.; Moura, I.; Solomon, E.I. Spectroscopic definition of the CuZ* intermediate in turnover of nitrous oxide reductase and molecular insight into the catalytic mechanism (2017), J. Am. Chem. Soc., 139, 4462-4476 .
[Park 2017] Park, D.; Kim, H.; Yoon, S. Nitrous oxide reduction by an obligate aerobic bacterium, Gemmatimonas aurantiaca strain T-27 (2017), Appl. Environ. Microbiol., 83, e00502-17 .
[Bagherzadeh 2018] Bagherzadeh, S.; Mankad, N.P. Oxidation of a [Cu2S] complex by N2O and CO2 insights into a role of tetranuclearity in the CuZ site of nitrous oxide reductase (2018), Chem. Commun. (Camb.), 54, 1097-1100 .
[Pauleta 2020] Pauleta, S.R.; Carepo, M.S.P.; Moura, I. The tetranuclear copper-sulfide center of nitrous oxide reductase (2020), Met. Ions Life Sci., 20, 139-164 .